Mammalian SREBP pathway
Sterol Regulatory Element Binding Proteins in Fungi: Hypoxic Transcription Factors Linked to Pathogenesis  . Clara M. Bien, et al. Eukaryot Cell. 2010 Mar;9(3):352-359. PMC2837984, F1

Mammalian SREBP pathway. Under sterol replete conditions, the SREBP-Scap complex is retained in the ER bound to INSIG. When sterol levels decrease, SREBP-Scap is transported to the Golgi apparatus, where SREBP is cleaved by the site 1 and site 2 proteases. The soluble N terminus of SREBP enters the nucleus and activates genes required for the synthesis and uptake of sterols and other lipids.
